Organism: Azobacteroides pseudotrichonymphae genomovar. CFP2

Member: Acyl carrier protein, gene acpP (CFPG_380), UniProt B6YR21
  Location: Cytoplasm
  Function: Carrier of the growing fatty acid chain in fatty acid biosynthesis.
  Evidence for the pathway: by sequence model
Member: Beta-ketoacyl-[acyl-carrier-protein] synthase III, gene fabH (CFPG_750), UniProt B6YS41, EC 2.3.1.180
  malonyl-[ACP] + acetyl-CoA + H(+) = 3-oxobutanoyl-[ACP] + CO2 + CoA [RHEA:12080]
  Location: Cytoplasm
  Evidence for the pathway: by sequence model

Pathway: fatty acid biosynthesis (lipid metabolism) in Azobacteroides pseudotrichonymphae genomovar. CFP2.
